Zhuang2011 - Ecoli FBA with membrane economics (BioModels MODEL1105030000): Exchange
Organism: Escherichia coli
304 reactions.

reaction | equation | compartment | EC | gene rule | PMID
E coli biomass objective function iAF1260   core  with 5981 GAM estimate | 0.000223 10-Formyltetrahydrofolate [cytoplasm] + 0.000223 2-Octaprenyl-6-hydroxyphenol [cytoplasm] + 0.5137 L-Alanine [cytoplasm] + 0.000223 S-Adenosyl-L-methionine [cytoplasm] + 0.2958 L-Arginine [cytoplasm] + 0.2411 L-Asparagine [cytoplasm] + 0.2411 L-Aspartate [cytoplasm] + 50.988 ATP [cytoplasm] + 0.004737 Calcium [cytoplasm] + 0.004737 Chloride [cytoplasm] + 0.000576 Coenzyme-A [cytoplasm] + 0.003158 Co2 [cytoplasm] + 0.1335 CTP [cytoplasm] + 0.003158 Cu2 [cytoplasm] + 0.09158 L-Cysteine [cytoplasm] + 0.02617 dATP [cytoplasm] + 0.02702 dCTP [cytoplasm] + 0.02702 dGTP [cytoplasm] + 0.02617 dTTP [cytoplasm] + 0.000223 Flavin-adenine-dinucleotide-oxidized [cytoplasm] + 0.007106 Fe2 [cytoplasm] + 0.007106 Fe3 [cytoplasm] + 0.2632 L-Glutamine [cytoplasm] + 0.2632 L-Glutamate [cytoplasm] + 0.6126 Glycine [cytoplasm] + 0.2151 GTP [cytoplasm] + 47.172 H2O [cytoplasm] + 0.09474 L-Histidine [cytoplasm] + 0.2905 L-Isoleucine [cytoplasm] + 0.1776 potassium [cytoplasm] + 0.01945 KDO-2-lipid-IV-A [extracellular] + 0.4505 L-Leucine [cytoplasm] + 0.3432 L-Lysine [cytoplasm] + 0.1537 L-Methionine [cytoplasm] + 0.007895 magnesium [cytoplasm] + 0.000223 5-10-Methylenetetrahydrofolate [cytoplasm] + 0.003158 Mn2 [cytoplasm] + 0.003158 Molybdate-MoO4 [cytoplasm] + 0.01389 two-disacharide-linked-murein-units-pentapeptide-crosslinked-tetrapeptide-A2pm-D-ala--middle-of-chain [periplasm] + 0.001831 Nicotinamide-adenine-dinucleotide [cytoplasm] + 0.000447 Nicotinamide-adenine-dinucleotide-phosphate [cytoplasm] + 0.011843 Ammonium [cytoplasm] + 0.02233 phosphatidylethanolamine-dihexadecanoyl-n-C160 [cytoplasm] + 0.04148 phosphatidylethanolamine-dihexadecanoyl-n-C160 [periplasm] + 0.02632 phosphatidylethanolamine-dihexadec-9enoyl-n-C161 [cytoplasm] + 0.04889 phosphatidylethanolamine-dihexadec-9enoyl-n-C161 [periplasm] + 0.1759 L-Phenylalanine [cytoplasm] + 0.000223 Protoheme [cytoplasm] + 0.2211 L-Proline [cytoplasm] + 0.000223 Pyridoxal-5-phosphate [cytoplasm] + 0.000223 Riboflavin [cytoplasm] + 0.2158 L-Serine [cytoplasm] + 0.000223 Siroheme [cytoplasm] + 0.003948 Sulfate [cytoplasm] + 0.000223 5-6-7-8-Tetrahydrofolate [cytoplasm] + 0.000223 Thiamine-diphosphate [cytoplasm] + 0.2537 L-Threonine [cytoplasm] + 0.05684 L-Tryptophan [cytoplasm] + 0.1379 L-Tyrosine [cytoplasm] + 5.5e-05 Undecaprenyl-diphosphate [cytoplasm] + 0.1441 UTP [cytoplasm] + 0.4232 L-Valine [cytoplasm] + 0.003158 Zinc [cytoplasm] → 50.81 ADP [cytoplasm] + 50.81 H [cytoplasm] + 50.806 Phosphate [cytoplasm] + 0.7739 Diphosphate [cytoplasm] | several | - | - | -
Boundary reactions, cytoplasm, leaves the system: 4-Hydroxy-benzyl-alcohol; 5-deoxyribose; Aminoacetaldehyde; 4-hydroxy-5-methyl-3-2H-furanone; Oxamate.
Boundary reactions, extracellular, leaves the system: R-Propane-1-2-diol; S-Propane-1-2-diol; 1-4-alpha-D-glucan; 1-5-Diaminopentane; 2-3-Cyclic-AMP; 2-3-Cyclic-CMP; 2-3-Cyclic-GMP; 2-3-Cyclic-UMP; 2-3-diaminopropionate; meso-2-6-Diaminoheptanedioate; 2-Dehydro-3-deoxy-D-gluconate; 3-4-Dihydroxyphenylacetaldehyde; 3-AMP; 3-cmp; 3-GMP; 3-hydroxycinnamic-acid; 3-3-hydroxy-phenyl-propionate; 3-UMP; 4-Aminobutanoate; 4-Hydroxyphenylacetaldehyde; 5-Dehydro-D-gluconate; L-alanine-D-glutamate-meso-2-6-diaminoheptanedioate-D-alanine; L-alanine-D-glutamate-meso-2-6-diaminoheptanedioate; Acetate; Acetoacetate; Acetaldehyde; N-Acetyl-D-galactosamine-1-phosphate; N-Acetyl-D-galactosamine; N-Acetyl-D-glucosamine-1-phosphate; N-Acetyl-D-glucosamine; N-Acetyl-D-mannosamine; N-Acetylmuramate; N-Acetylneuraminate; 4-Amino-4-deoxy-L-arabinose-modified-core-oligosaccharide-lipid-A; O-Acetyl-L-serine; Adenine; Adenosine; Adenosylcobalamin; silver; Agmatine; 2-Oxoglutarate; beta-Alanine; D-Alanine; L-Alanine; D-Alanyl-D-alanine; D-Allose; Allantoin; AMP; N-Acetyl-D-glucosamine-anhydrous-N-Acetylmuramic-acid; L-Arabinose; aerobactin-minus-Fe3; Aerobactin; L-Arginine; L-Ascorbate; L-Asparagine; arsenite; L-Aspartate; Butyrate-n-C40; butanesulfonate; Cobinamide; Cadmium; Cys-Gly; Choline; Citrate; CMP; core-oligosaccharide-lipid-A; coprogen; coprogen-unloaded-no-Fe-III-; L-Carnitine; Cytosine; Cu; Hydrogen-cyanide; Cyanate; D-Cysteine; L-Cysteine; Cytidine; Deoxyadenosine; dAMP; Decanoate-n-C100; dCMP; Deoxycytidine; Dodecanoate-n-C120; dGMP; Deoxyguanosine; Dihydroxyacetone; dIMP; Deoxyinosine; Dimethyl-sulfide; Dimethyl-sulfoxide; Dopamine; dTMP; dUMP; Deoxyuridine; enterobacterial-common-antigen-x4-core-oligosaccharide-lipid-A; phosphoethanolamine-KDO-2-lipid-A; Enterochelin; Ethanolamine; ethanesulfonate; Ethanol; D-Fructose-6-phosphate; Formaldehyde; Fe-III-dicitrate; ferric-2-3-dihydroxybenzoylserine; Fe-III-hydroxamate; Fe-III-hydoxamate-unloaded; Ferrichrome; Ferrichrome-minus-Fe-III; Fe-enterobactin; ferroxamine; ferroxamine-minus-Fe-3; Formate; D-Fructose; fructoselysine; D-Fructuronate; L-Fucose; Fumarate; D-Glucose-1-phosphate; sn-Glycero-3-phosphocholine; sn-Glycero-3-phosphoethanolamine; Glycerophosphoglycerol; sn-Glycero-3-phospho-1-inositol; Glycerophosphoserine; D-Glucose-6-phosphate; alpha-D-Galactose-1-phosphate; beta-D-Galactose; D-Galactose; D-Galactarate; D-Galactonate; L-Galactonate; Galactitol; D-Galacturonate; D-Glucosamine-6-phosphate; D-Glucosamine; gamma-butyrobetaine; GDP; D-Gluconate; D-Glucarate; D-Glucuronate-1-phosphate; D-Glucuronate; L-Glutamine; L-Glutamate; Glycine; D-Glyceraldehyde; Glycine-betaine; Glycerol-2-phosphate; Glycerol-3-phosphate; R-Glycerate; Glycerol; Glycolate; GMP.
Boundary reactions, extracellular, leaves the system: Guanosine; Oxidized-glutathione; Reduced-glutathione; GTP; Guanine; H2; Hydrogen-peroxide; Hydrogen-sulfide; H; hepta-acylated-core-oligosaccharide-lipid-A-E-coli; hepta-acylated-KDO-2-lipid-A; Hexadecanoate-n-C160; Hexadecenoate-n-C161; Hg2; L-Histidine; L-Homoserine; Hexanoate-n-C60; Hypoxanthine; L-Idonate; L-Isoleucine; IMP; Indole; myo-Inositol; Inosine; Isethionic-acid; KDO-2-lipid-IV-A; D-Lactate; L-Lactate; Lactose; L-Leucine; cold-adapted-KDO-2-lipid-A; KDO-2-lipid-A; L-Lysine; L-Lyxose; D-Malate; L-Malate; Maltose; Maltohexaose; Maltopentaose; Maltotriose; Maltotetraose; D-Mannose-6-phosphate; D-Mannose; 2-alpha-D-Mannosyl-D-glycerate; Melibiose; D-Methionine; L-Methionine; L-methionine-R-sulfoxide; L-Methionine-Sulfoxide; myo-Inositol-hexakisphosphate; S-Methyl-L-methionine; D-Mannitol; methanesulfonate; Nitrous-oxide; Nicotinate; nickel; NMN; Nitrite; Nitrate; Nitric-oxide; O16-antigen-x4-core-oligosaccharide-lipid-A; Superoxide-anion; octadecanoate-n-C180; octadecenoate-n-C181; octanoate-n-C80; Ornithine; Orotate; Phenylacetaldehyde; Phenethylamine; L-Phenylalanine; Protoheme; R-Pantothenate; Propionate-n-C30; Propanal; Phenylpropanoate; Phosphonate; L-Proline; L-Prolinylglycine; psicoselysine; O-Phospho-L-serine; Putrescine; Pyruvate; alpha-D-Ribose-5-phosphate; D-Ribose; L-Rhamnose; D-Sorbitol; D-Serine; L-Serine; Shikimate; sulfur-dioxide; Sulfite; Spermidine; Succinate; Sucrose; sulfoacetate; L-tartrate; Taurine; Thiocyanate; Thiamin; L-Threonine; L-Threonine-O-3-phosphate; Thymine; Thymidine; trimethylamine; Trimethylamine-N-oxide; Trehalose; L-Tryptophan; Thiosulfate; tetradecanoate-n-C140; tetradecenoate-n-C141; Tyramine; L-Tyrosine; Phosphotyrosine; UDP-N-acetyl-D-glucosamine; UDP-N-acetyl-D-galactosamine; UDPglucose; UDPgalactose; UDP-D-glucuronate; UMP; Uracil; Urea; Uridine; L-Valine; Xanthine; Xanthosine-5-phosphate; Xanthosine; D-Xylose; L-Xylulose.
Boundary reactions, extracellular, both ways: Calcium; Cob-I-alamin; Chloride; CO2; Co2; Cu2; Fe2; Fe3; H2O; potassium; magnesium; Mn2; Molybdate-MoO4; Sodium; Ammonium; O2; Phosphate; Sulfate; tungstate; Zinc.